Pathway figure: Multifaceted roles of ER stress responses in myeloid cells
Paper: ER Stress Responses: An Emerging Modulator for Innate Immunity. Giusy Di Conza, et al. Cells. 2020 Mar;9(3):695. PMC7140669, F2
Candidate Homo sapiens genes, from OCR of the figure and alias matching: TLR1, TLR3, TLR4, TLR5, TLR6, TLR8, TLR9, TLR2, TLR7, TLR10, IL6, ERN1, EIF2AK3, TNF, DDIT3

Caption: The multifaceted roles of ER stress responses in myeloid cells. ER stress mediators play an important role in modulating development and function of innate immune cells. Immature dendritic cells (in light blue) require IRE1/XBP1 activation in order to differentiate in mature DCs. Mature DCs, upon encountering DAMPs and PAMPs activate PERK/CHOP pathway to accomplish a full activation and the release of IL-23. In macrophages IRE1/XBP1 promotes activation of proinflammatory IL-6 and TNF. However, in disease context, excessive activation of ER stress upon lipid accumulation lead to the formation of foam cells, cell death and impaired resolutive response. In neutrophils, activation of ER stress is associated with increased cell death during development and upon tissue damage. In the context of hyperinsulinemia, mast cells accumulate lipid bodies that cause ER stress response IRE1/XBP1, which results in inhibition of degranulation. Eosinophil precursor (EoP) constitutively activate XBP1 in order to give rise to mature eosinophils.
